Pathway figure: Hypothetical working model illustrating BC1‐mediated counter‐defence against plant defence responsive hormones
Paper: Multifaceted role of geminivirus associated betasatellite in pathogenesis. Prabu Gnanasekaran, et al. Mol Plant Pathol. 2019 Jul;20(7):1019-1033. PMC6589721, F3

Caption: Hypothetical working model illustrating βC1‐mediated counter‐defence against plant defence responsive hormones. Nuclear‐encoded chloroplast localized allene oxide synthase (AOS), allene oxide cyclase (AOC) and lipoxygenase (LOX) are key enzymes of JA synthesis pathway. The chloroplast membrane synthesized the polyunsaturated fatty acid, α‐linolenic acid (18:3) (α‐LeA), which is converted to 13(S)‐hydroperoxy‐octadecatrienoic acid (13‐HPOT) by the reaction catalyzed by LOX. AOS catalyzes the conversion of 13‐HPOT to 13(S)‐epoxy‐octadecatrienoic acid (12,13‐EOT) and further to 12‐oxophytodienoic acid (OPDA) by AOC. OPDA, being involved in the production of jasmonic acid (JA), is transported to peroxisome and converted to JA by the action of OPDA reductase 3 (OPR3). JA activates JAZ proteins, and other JA‐responsive genes, such as MYC2, PDF1.2, PR4, CORI3, VSPI, CYP79B2, etc. The MYC2 transcription factor activates the JA biosynthetic genes, terpene biosynthesis genes, and suppress the salicylic acid (SA) synthesis by down‐regulating the expression of isochorismate synthase 1 (ICS1) through activating NAC transcription factor. In an infected plant cell, βC1 protein modulates the JA‐mediated defence response by targeting the MYC2 transcription factor. Interaction of βC1 with ASYMMETRIC LEAVES 1 (AS1) transcription factor suppresses the expression of MYC2, which is required for the synthesis of JA biosynthetic gene (1). βC1 protein also interacts and interferes with MYC2 promoter binding activity leading to the suppression of JA‐biosynthesis genes expression (2) and JA‐responsive gene (3). In chloroplast, nuclear‐encoded ICS catalyzes the conversion of chorismate to isochorismate and facilitate the production of SA. SA mediates the defence against biotrophic pathogens by activating SA‐responsive genes, siRNA pathway, and defence‐related reactive oxygen species production (ROS). Geminivirus‐βC1 protein localizes into chloroplast and interferes with PSII electron transport rate by affecting its oxygen‐evolving complex. βC1 mediated interference of PSII electron transport rate lead to intervenes in ROS production (4). The localization of βC1 in the chloroplast and disruption of its ultrastructure facilitate the optimal niche for virus probably by affecting the nucleus‐chloroplast signalling and the plant defence hormone (SA, JA) production (5). HR refers to hypersensitive response.
